Pathway figure: Deciphering the Role of Forkhead Transcription Factors in Cancer Therapy
Paper: Deciphering the Role of Forkhead Transcription Factors in Cancer Therapy. Jer-Yen Yang, et al. Curr Drug Targets. ;12(9):1284-1290. PMC3149891, F2
Candidate Homo sapiens genes, from OCR of the figure and alias matching: MAPK1, FOXO3, AKT1, TNFRSF1A, MAPK3, AKT3, FOXO4, FOXO6, EGF, EGFR, AKT2, TNF, IKBKG, CHUK, FOXO1, IKBKB

Caption: Upon EGF or TNF stimulation, PI3K/AKT, IKKβ and RAS/ERK pathways are activated. The primary oncogenic kinases AKT, IKKβ and ERK directly phosphorylate FOXO3a at different sites and lead to FOXO3a nuclear exclusion. FOXO3a in the cytoplasm loses its anti-tumor activity and is degraded via ubiquitin-proteosome pathway.
